Reaction: acetyl-CoA (MNXM1104266) + a 2,3,4-saturated fatty acid (MNXM89698) = acetate (MNXM26) + Saturated-Fatty-Acyl-CoA (MNXM728071)
Not balanced or not checked.
Compounds:
- acetyl-CoA (MNXM1104266; chebi:57288), C23H34N7O17P3S, charge -4, SMILES CC(=O)SCCNC(=O)CCNC(=O)[C@H](O)C(C)(C)COP(=O)([O-])OP(=O)([O-])OC[C@H]1O[C@@H](N2C=NC3=C2N=CN=C3N)[C@H](O)[C@@H]1OP(=O)([O-])[O-]
- a 2,3,4-saturated fatty acid (MNXM89698; chebi:71627), C4H6O2*, charge -1, SMILES [*]CCCC(=O)[O-]
- acetate (MNXM26; chebi:30089), C2H3O2, charge -1, SMILES CC(=O)[O-]
- Saturated-Fatty-Acyl-CoA (MNXM728071; seedM:cpd28168), C25H37N7O17P3S*, charge -4, SMILES [*]CCCC(=O)SCCNC(=O)CCNC(=O)[C@H](O)C(C)(C)COP(=O)([O-])OP(=O)([O-])OC[C@H]1O[C@@H](N2C=NC3=C(N)N=CN=C32)[C@H](O)[C@@H]1OP(=O)([O-])[O-]

The same reaction in each source database:
- ModelSEED: Acetate + Saturated-Fatty-Acyl-CoA = Acetyl-CoA + CPD66-39

Names: acetate CoA-transferase
EC numbers: 2.8.3.8 (acetate CoA-transferase)
Source identifiers: ModelSEED rxn41232
MetaNetX MNXR183925
